Nilotinib hydrochloride dihydrate (JAN)
KEGG drug D12444

Properties:
Formula: C28H22F3N7O. HCl. 2H2O
Exact mass: 601.1816
Mol weight: 602.01

Efficacy:
Antineoplastic, Tyrosine kinase inhibitor

Targets:
BCR-ABL [HSA_VAR:25v1]
PDGFR
KIT (CD117)

Pathways of the targets:
ErbB signaling pathway (hsa04012)
Ras signaling pathway (hsa04014)
Pathways in cancer (hsa05200)

Networks:
Chronic myeloid leukemia (nt06276)

Metabolism:
Enzyme: CYP3A4; CYP2C8
Transporter: ABCB1

Class:
Antineoplastic
DG01918  Tyrosine kinase inhibitor
DG03161  BCR-ABL inhibitor
Metabolizing enzyme substrate
DG02918  CYP2C8 substrate
DG01633  CYP3A/CYP3A4 substrate
DG02913  CYP3A4 substrate
Transporter substrate
DG01665  ABCB1 substrate

Classification:
Anatomical Therapeutic Chemical (ATC) classification > L ANTINEOPLASTIC AND IMMUNOMODULATING AGENTS > L01 ANTINEOPLASTIC AGENTS > L01E PROTEIN KINASE INHIBITORS > L01EA BCR-ABL tyrosine kinase inhibitors > L01EA03 Nilotinib
USP drug classification > Antineoplastics > Molecular Target Inhibitors > Multitargeted Kinase Inhibitors, BCR-ABL > Nilotinib
Therapeutic category of drugs in Japan > 4  Agents affecting cellular function > 42  Antineoplastics > 429  Miscellaneous > 4291  Other Antitumors
Drug groups > Antineoplastic > DG01918  Tyrosine kinase inhibitor > DG03161  BCR-ABL inhibitor > DG00716  Nilotinib
Drug groups > Metabolizing enzyme substrate > DG02918  CYP2C8 substrate > DG00716  Nilotinib
Drug groups > Metabolizing enzyme substrate > DG01633  CYP3A/CYP3A4 substrate > DG02913  CYP3A4 substrate > DG00716  Nilotinib
Drug groups > Transporter substrate > DG01665  ABCB1 substrate > DG00716  Nilotinib
Target-based classification of drugs > Protein kinases > Receptor tyrosine kinases (RTK) > PDGFR family > PDGFR
Target-based classification of drugs > Protein kinases > Receptor tyrosine kinases (RTK) > PDGFR family > KIT (CD117)
Target-based classification of drugs > Protein kinases > Non-receptor tyrosine kinases > ABL family > BCR-ABL [HSA_VAR:25v1]
Drug metabolizing enzymes and transporters [br08309.html] > Drug metabolizing enzymes
Drug metabolizing enzymes and transporters [br08309.html] > Drug transporters

Comment:
Therapeutic category: 4291
ATC code: L01EA03
Chemical structure group: DG00716
Product (DG00716): D08953<US> D06413<JP/US> D12444<JP/US> D13008<US>

Cross-references:
CAS: 923289-71-8
PubChem: 497620857
